Organism: Homo sapiens
Source: HGNC, mainclass

Members (58):
MZF1, PEG3, SCAND1, SCAND3, ZFP69, ZFP69B, ZKSCAN1, ZKSCAN2, ZKSCAN3, ZKSCAN4, ZKSCAN5, ZKSCAN7, ZKSCAN8, ZNF165, ZNF174, ZNF18, ZNF197, ZNF202, ZNF213, ZNF215, ZNF232, ZNF24, ZNF263, ZNF274, ZNF287, ZNF394, ZNF396, ZNF397, ZNF444, ZNF445, ZNF446, ZNF449, ZNF483, ZNF496, ZNF500, ZNF75D, ZSCAN1, ZSCAN10, ZSCAN12, ZSCAN16, ZSCAN18, ZSCAN2, ZSCAN20, ZSCAN21, ZSCAN22, ZSCAN23, ZSCAN25, ZSCAN26, ZSCAN29, ZSCAN30
ZSCAN31, ZSCAN32, ZSCAN4, ZSCAN5A, ZSCAN5B, ZSCAN5C, ZSCAN5DP, ZSCAN9

Category: SCAN domain containing